# peptidyl-prolyl cis-trans isomerase D PPIase D; Rotamase D (ppiD, PA1805)

Organism: Pseudomonas aeruginosa PAO1
Location: Outer Membrane Vesicle
Specific function: peptidyl-prolyl cis-trans isomerase activity, isomerase activity